MNXR168499: reaction in the MetaNetX namespace

Reaction: (9Z)-octadecenoyl-CoA (MNXM1364155) + 1-tetradecanoyl-sn-glycero-3-phosphoethanolamine (MNXM1369092) = 1-tetradecanoyl-2-(9Z-octadecenoyl)-sn-glycero-3-phosphoethanolamine (MNXM71252) + CoA (MNXM727276)
Mass and charge balanced.
Compounds:
- (9Z)-octadecenoyl-CoA (MNXM1364155; chebi:57387), C39H64N7O17P3S, charge -4, SMILES CCCCCCCC/C=C\CCCCCCCC(=O)SCCNC(=O)CCNC(=O)[C@H](O)C(C)(C)COP(=O)([O-])OP(=O)([O-])OC[C@H]1O[C@@H](N2C=NC3=C2N=CN=C3N)[C@H](O)[C@@H]1OP(=O)([O-])[O-]
- 1-tetradecanoyl-sn-glycero-3-phosphoethanolamine (MNXM1369092; chebi:84299), C19H40NO7P, charge 0, SMILES CCCCCCCCCCCCCC(=O)OC[C@@H](O)COP(=O)([O-])OCC[NH3+]
- 1-tetradecanoyl-2-(9Z-octadecenoyl)-sn-glycero-3-phosphoethanolamine (MNXM71252; chebi:84300), C37H72NO8P, charge 0, SMILES CCCCCCCC/C=C\CCCCCCCC(=O)O[C@H](COC(=O)CCCCCCCCCCCCC)COP(=O)([O-])OCC[NH3+]
- CoA (MNXM727276; chebi:57287), C21H32N7O16P3S, charge -4, SMILES CC(C)(COP(=O)([O-])OP(=O)([O-])OC[C@H]1O[C@@H](N2C=NC3=C2N=CN=C3N)[C@H](O)[C@@H]1OP(=O)([O-])[O-])[C@@H](O)C(=O)NCCC(=O)NCCS

The same reaction in each source database:
- Rhea 44308: 1-tetradecanoyl-sn-glycero-3-phosphoethanolamine + (9Z)-octadecenoyl-CoA = 1-tetradecanoyl-2-(9Z-octadecenoyl)-sn-glycero-3-phosphoethanolamine + CoA
